Organism: Clostridium sp. OhILAs
Source: RegPrecise 3
Regulator type: RNA regulatory element
Size: 1 genes in 1 operons
Method: comparative genomics reconstruction; positions are relative to the first gene's start codon

Regulated operons:
- glyS. Element: ATATTGCTATGATGA... at -385 (score 74.6). Genes: glyS (Clos_1255): Glycyl-tRNA synthetase (EC 6.1.1.14).

Regulon: T-box(Gly) regulon
Biological process: Amino acid metabolism
Effector: Gly-tRNA
Regulator family: RF00230
Regulog: T-box(Gly) - Clostridiaceae
